# RETN
Organism: Homo sapiens
Identifier: Q9HD89
Protein name: Resistin

Regulation collected from pathway and interaction resources:
1. Signalling regulators without a cited paper, each inhibits RETN: ADIPOQ, NR3C1, PPARG [Wang]
2. Signalling regulators without a cited paper, each activates RETN: CRP, PRKAB1 [Wang]
3. CEBPA (CCAAT/enhancer-binding protein alpha) induces transcription of RETN [ExTRI, NTNU.Curated, TFactS, DoRothEA confidence D; PMID 11901161, 12730330, 16076545, 16740979, 19126543, 19564408]
4. SP1 (Transcription factor Sp1) induces transcription of RETN [ExTRI, NTNU.Curated, TRRUST, DoRothEA confidence D; PMID 15338456, 15864531, 16876120, 18800626, 20360975, 23652833]
5. PPARG (Peroxisome proliferator-activated receptor gamma) inhibits (majority of sources) or activates RETN [ExTRI, GEREDB, NTNU.Curated, RegNetwork, TFactS, TRED, TRRUST, DoRothEA confidence A; PMID 12504108, 16876120, 19126543, 19564408, 20360975]
6. CEBPB (CCAAT/enhancer-binding protein beta) induces transcription of RETN [ExTRI, TFactS; PMID 19126543, 20506172]
7. SREBF1 (Sterol regulatory element-binding protein 1) induces transcription of RETN [ExTRI, NTNU.Curated, TFactS, DoRothEA confidence D; PMID 12730330, 15489540]
8. STAT6 (Signal transducer and activator of transcription 6) induces transcription of RETN [ExTRI, SIGNOR; PMID 12574343, 20508200]
9. ATF2 (Cyclic AMP-dependent transcription factor ATF-2) induces transcription of RETN [ExTRI, NTNU.Curated, TRRUST, DoRothEA confidence D; PMID 20360975]
10. CTBP1 (C-terminal-binding protein 1) represses transcription of RETN [NTNU.Curated; PMID 19564408]
11. CTBP2 (C-terminal-binding protein 2) represses transcription of RETN [NTNU.Curated; PMID 19564408]
12. FOXO1 (Forkhead box protein O1) induces transcription of RETN [ExTRI, NTNU.Curated, Pavlidis2021; PMID 24291305]
13. PPARA (Peroxisome proliferator-activated receptor alpha) induces transcription of RETN [ExTRI, NTNU.Curated, RegNetwork, TRED, DoRothEA confidence D; PMID 15130511]

Intercellular roles and location: ecm, extracellular, intracellular, ligand, secreted